One subsystem of OptFlux repository model iCyj826, a genome-scale metabolic model of an organism that the file does not name: 14 reactions and 19 genes.
The model file names no subsystems; reactions are grouped by the subsystem or pathway that their identifiers have in BiGG, VMH, KEGG or MetaCyc, so a group may be only a fragment of its pathway.

1. Chorismate hydroxymutase, EC 5.4.4.2
   Chorismate <-> Isochorismate  (cytosol)
   Genes: Cyan7822_0436

2. 2-succinyl-5-enolpyruvyl-6-hydroxy-3-cyclohexene-1-carboxylate, EC 2.2.1.9
   2-Oxoglutarate + H+ + Isochorismate -> CO2 + 2-Succinyl-5-enolpyruvyl-6-hydroxy-3-cyclohexene-1-carboxylate  (cytosol)
   Genes: Cyan7822_2216

3. 2-succinyl-6-hydroxy-2,4-cyclohexadiene-1-carboxylate synthase, EC 4.2.99.20
   2-Succinyl-5-enolpyruvyl-6-hydroxy-3-cyclohexene-1-carboxylate -> Pyruvate + SHCHC  (cytosol)
   Genes: Cyan7822_2840

4. O-succinylbenzoate-CoA synthase, EC 4.2.1.113
   SHCHC -> H2O + Succinylbenzoate  (cytosol)
   Genes: Cyan7822_5849

5. O-Succinylbenzoate:CoA ligase (AMP-forming), EC 6.2.1.26
   ATP + CoA + Succinylbenzoate -> PPi + AMP + Succinylbenzoyl-CoA  (cytosol)
   Genes: Cyan7822_4594

6. L-Tyrosine:2-oxoglutarate aminotransferase, EC 2.6.1.5
   2-Oxoglutarate + L-Tyrosine <-> L-Glutamate + p-hydroxyphenylpyruvate  (cytosol)
   Genes: Cyan7822_0269 or Cyan7822_5578 or Cyan7822_4839

7. 4-Hydroxyphenylpyruvate:oxygen oxidoreductase, EC 1.13.11.27
   O2 + p-hydroxyphenylpyruvate -> CO2 + Homogentisate  (cytosol)
   Genes: Cyan7822_0571

8. 1,4-dihydroxy-2-naphthoate phytyltransferase, EC 2.5.1.-
   NAD + 1-4-Dihydroxy-2-naphthoate + Phytyl diphosphate <-> NADH + CO2 + PPi + Demethylphylloquinone  (cytosol)
   Genes: Cyan7822_0437

9. demethylphylloquinone methyltransferase, EC 2.1.1.-
   S-Adenosyl-L-methionine + Demethylphylloquinone -> H+ + S-Adenosyl-homocysteine + Vitamin K1  (cytosol)
   Genes: Cyan7822_2870 or Cyan7822_4910 or Cyan7822_3528 or Cyan7822_2811 or Cyan7822_5318

10. 2-octaprenyl-6-hydroxyphenol methylase, EC 2.1.1.64
   S-Adenosyl-L-methionine + 2-Octaprenyl-6-hydroxyphenol <-> H+ + S-Adenosyl-homocysteine + 2-Octaprenyl-6-methoxyphenol  (cytosol)
   Genes: Cyan7822_5516

11. S-adenosyl-L-methionine:gamma-tocopherol 5-O-methyltransferase, EC 2.1.1.95
   S-Adenosyl-L-methionine + gamma-Tocopherol -> H+ + S-Adenosyl-homocysteine + Vitamin E  (cytosol)
   Genes: Cyan7822_0007

12. rxn07335, EC 2.1.1.95
   S-Adenosyl-L-methionine + delta-Tocopherol -> H+ + S-Adenosyl-homocysteine + beta-Tocopherol  (cytosol)
   Genes: Cyan7822_0007

13. chorismate pyruvate-lyase (4-hydroxybenzoate-forming), EC 4.1.3.40
   Chorismate -> Pyruvate + 4-Hydroxybenzoate  (cytosol)
   Genes: Cyan7822_1179

14. solanesyl-diphosphate:4-hydroxybenzoate nonaprenyltransferase, EC 2.5.1.39
   Solanesyl diphosphate + 4-Hydroxybenzoate -> PPi + Nonaprenyl-4-hydroxybenzoate  (cytosol)
   Genes: Cyan7822_5312

Genes: Cyan7822_0436, Cyan7822_4594, Cyan7822_5849, Cyan7822_2216, Cyan7822_0571, Cyan7822_0269, Cyan7822_5578, Cyan7822_4839, Cyan7822_0437, Cyan7822_2870, Cyan7822_4910, Cyan7822_3528, Cyan7822_2811, Cyan7822_5318, Cyan7822_2840, Cyan7822_0007, Cyan7822_1179, Cyan7822_5312, Cyan7822_5516

Subsystem: Ubiquinone and other terpenoid-quinone biosynthesis